# Mannose Metabolism (SMP0012444, PW013307)

Organism: Arabidopsis thaliana
Category: Metabolite Pathway / Metabolic

## Summary
Mannose is a sugar monomer of the aldohexose series of carbohydrates and is a C-2 epimer of glucose. It is a key monosaccharide for protein and lipid glycosylation . The majority of mannose metabolism takes place in the cytosol. There are two routes to form mannose 6-phosphate. The first subpathway involves using beta-D-fructose 6-phosphate from glycolysis. The enzyme mannose-6-phosphate isomerase catalyzes the interconversion of beta-D-fructose 6-phosphate and D-mannose 6-phosphate. It requires a zinc ion as a cofactor. The second subpathway involves using the secreted enzyme, mannan endo-1,4-beta-mannosidase to catalyze the random hydrolysis of (1->4)-beta-D-mannosidic linkages in mannans to form D-mannose residues. These D-mannose residues are then imported into the cell cytoplasm via a sugar transport protein (a sugar/hydrogen symporter). Once inside the cell, hexokinase catalyzes the conversion of D-mannose into D-mannose 6-phosphate. Next, phosphomannomutase catalyzes the interconversion of D-mannose 6-phosphate and D-mannose 1-phosphate. However, D-mannose 1-phosphate can also be synthesized from ADP-mannose in the chloroplast via nudix hydrolase 14 and a magnesium or manganese ion cofactor. D-mannose 1-phosphate is then transported into the cytosol by a predicted D-mannose 1-phosphate transporter. Next, mannose-1-phosphate guanylyltransferase uses GTP to catalyze the conversion of D-mannose 1-phosphate into GDP-mannose. This is followed by GDP-mannose 4,6 dehydratase catalyzing the conversion of GDP-mannose into GDP-4-dehydro-6-deoxy-D-mannose. It requires NADP as a cofactor. Last, GDP-L-fucose synthase catalyzes the conversion of GDP-4-dehydro-6-deoxy-D-mannose into GDP-L-fucose.

## Reactions
1. β-D-Fructose 6-phosphate <=> Mannose 6-phosphate; enzyme: mannose-6-phosphate isomerase (MEE31); EC 5.3.1.8; in Cytosol
2. Mannose 6-phosphate <=> D-Mannose 1-phosphate; enzyme: phosphomannomutase (PMM); EC 5.4.2.8; in Cytosol
3. Transport: D-Mannose 1-phosphate [Chloroplast] => D-Mannose 1-phosphate [Cytosol]; transporter: D-mannose 1-phosphate transporter (?)
4. D-Mannose 1-phosphate + Guanosine triphosphate => Pyrophosphate + Guanosine diphosphate mannose; enzyme: mannose-1-phosphate guanylyltransferase 1 (CYT1); EC 2.7.7.13; in Cytosol
5. Guanosine diphosphate mannose => GDP-4-Dehydro-6-deoxy-D-mannose + Water; enzyme: GDP-mannose 4,6 dehydratase 1 (GMD1); EC 4.2.1.47; in Cytosol
6. Hydrogen Ion + GDP-4-Dehydro-6-deoxy-D-mannose + NADPH => GDP-L-fucose + NADP; enzyme: GDP-L-fucose synthase (GER1); EC 1.1.1.271; in Cytosol
7. 1,4-b-D-Mannan + Water => D-Mannose; enzyme: mannan endo-1,4-beta-mannosidase 1 (MAN1); EC 3.2.1.78; in Extracellular Space
8. Transport: Hydrogen Ion [Cytosol] + D-Mannose [Extracellular Space] => D-Mannose [Cytosol] + Hydrogen Ion [Extracellular Space]; transporter: sugar transport protein 1 (STP1)
9. D-Mannose + Adenosine triphosphate => Mannose 6-phosphate + Adenosine diphosphate; enzyme: hexokinase-1 (HXK1); EC 2.7.1.1; in Cytosol
10. Water + ADP-Mannose => Adenosine monophosphate + D-Mannose 1-phosphate; enzyme: nudix hydrolase 14 (NUDX14); EC 3.6.1.21; in Chloroplast

## Linked pathways
Glycolysis via β-D-Fructose 6-phosphate; N-Glycan Biosynthesis via Guanosine diphosphate mannose; Amino Sugar and Nucleotide Sugar Metabolism via D-Mannose

## Proteins
sugar transport protein 1 (STP1, P23586); mannose-6-phosphate isomerase (MEE31, Q9M884); nudix hydrolase 14 (NUDX14, Q9SZ63); D-mannose 1-phosphate transporter (?, Z0Z000); GDP-mannose 4,6 dehydratase 1 (GMD1, Q9SNY3); mannose-1-phosphate guanylyltransferase 1 (CYT1, O22287); mannan endo-1,4-beta-mannosidase 1 (MAN1, Q9FZ29); phosphomannomutase (PMM, O80840); hexokinase-1 (HXK1, Q42525); GDP-L-fucose synthase (GER1, O49213)

## Metabolites
1,4-b-D-Mannan; ADP-Mannose; Adenosine diphosphate; Adenosine monophosphate; Adenosine triphosphate; D-Mannose; D-Mannose 1-phosphate; GDP-4-Dehydro-6-deoxy-D-mannose; GDP-L-fucose; Guanosine diphosphate mannose; Guanosine triphosphate; Hydrogen Ion; Mannose 6-phosphate; NADP; NADPH; Pyrophosphate; Water; β-D-Fructose 6-phosphate

## References
PMID 11135118, PMID 11130713, PMID 27862469, PMID 14593172, PMID 12690200, PMID 26528314, PMID 7610198, PMID 12972665, PMID 2209537